Organism: Corynebacterium efficiens (strain DSM 44549 / YS-314 / AJ 12310 / JCM 11189 / NBRC 100395)

Sub-pathway: 5-phospho-alpha-D-ribose 1-diphosphate from D-ribose 5-phosphate (route I)
Step 1 of 1: Ribose-phosphate pyrophosphokinase, gene prs (CE1015), UniProt Q8FQV2, EC 2.7.6.1
  D-ribose 5-phosphate + ATP = 5-phospho-alpha-D-ribose 1-diphosphate + AMP + H(+) [RHEA:15609]
  Cofactors: Mg(2+)
  Location: Cytoplasm
  Evidence for the pathway: by sequence model

Pathway: 5-phospho-alpha-D-ribose 1-diphosphate biosynthesis (metabolic intermediate biosynthesis) in Corynebacterium efficiens (strain DSM 44549 / YS-314 / AJ 12310 / JCM 11189 / NBRC 100395).
